Regulon: glmS regulon
Organism: Staphylococcus aureus subsp. aureus N315
Source: RegPrecise 3
Regulator type: RNA regulatory element
Size: 1 genes in 1 operons
Method: comparative genomics reconstruction; positions are relative to the first gene's start codon
Biological process: Amino sugar metabolism
Effector: Glucosamine-6-phosphate
Regulator family: RF00234
Regulog: glmS - Staphylococcaceae

Regulated operons:
Operon glmS
  Element: CAGTACAGTTAAAGC... at -419 (score 126)
  glmS (SA1959): Glucosamine--fructose-6-phosphate aminotransferase [isomerizing] (EC 2.6.1.16)
